Triglucosyl-1,2 diisohexadecanoylglycerol (cpd15715) in ModelSEED biochemistry

formula C53H98O20, charge 0, mass 1054.0

Formed in:
- UDP-glucose + Diglucosyl-1,2 diisohexadecanoylglycerol <=> UDP + H+ + Triglucosyl-1,2 diisohexadecanoylglycerol (rxn10252)
Consumed in:
- 0.01816 phosphatidylethanolamine ditetradecanoyl + 0.07327 phosphatidylethanolamine dihexadecanoyl + 0.02483 phosphatidylethanolamine dioctadecanoyl + 0.005699 Phosphatidylglycerol ditetradecanoyl + 0.02308 Phosphatidylglycerol dihexadecanoyl + 0.007846 Phosphatidylglycerol dioctadecanoyl + 0.05369 Diisoheptadecanoylphosphatidylethanolamine + 0.1262 Dianteisoheptadecanoylphosphatidylethanolamine + 0.008684 Diisotetradecanoylphosphatidylethanolamine + 0.1459 Diisopentadecanoylphosphatidylethanolamine + 0.2473 Dianteisopentadecanoylphosphatidylethanolamine + 0.0341 Diisohexadecanoylphosphatidylethanolamine + 0.008709 Triglucosyl-1,2 dipalmitoylglycerol + 0.002095 Triglucosyl-1,2 dimyristoylglycerol + 0.003029 Triglucosyl-1,2 distearoylglycerol + 0.006468 Triglucosyl-1,2 diisoheptadecanoylglycerol + 0.0152 Triglucosyl-1,2 dianteisoheptadecanoylglycerol + 0.001002 Triglucosyl-1,2 diisotetradecanoylglycerol + 0.0171 Triglucosyl-1,2 diisopentadecanoylglycerol + 0.02897 Triglucosyl-1,2 dianteisopentadecanoylglycerol + 0.004053 Triglucosyl-1,2 diisohexadecanoylglycerol + 0.01694 Diisoheptadecanoylphosphatidylglycerol + 0.03982 Dianteisoheptadecanoylphosphatidylglycerol + 0.002726 Diisotetradecanoylphosphatidylglycerol + 0.04589 Diisopentadecanoylphosphatidylglycerol + 0.07776 Dianteisopentadecanoylphosphatidylglycerol + 0.01074 Diisohexadecanoylphosphatidylglycerol + 0.01447 Diglucosyl-1,2 dipalmitoylglycerol + 0.003517 Diglucosyl-1,2 dimyristoylglycerol + 0.004989 Diglucosyl-1,2 distearoylglycerol + 0.0107 Diglucosyl-1,2 diisoheptadecanoylglycerol + 0.02515 Diglucosyl-1,2 dianteisoheptadecanoylglycerol + 0.001682 Diglucosyl-1,2 diisotetradecanoylglycerol + 0.02855 Diglucosyl-1,2 diisopentadecanoylglycerol + 0.04838 Diglucosyl-1,2 dianteisopentadecanoylglycerol + 0.006735 Diglucosyl-1,2 diisohexadecanoylglycerol + 0.01119 Monoglucosyl-1,2 dipalmitoylglycerol + 0.00276 Monoglucosyl-1,2 dimyristoylglycerol + 0.003807 Monoglucosyl-1,2 distearoylglycerol + 0.008216 Monoglucosyl-1,2 diisoheptadecanoylglycerol + 0.01931 Monoglucosyl-1,2 dianteisoheptadecanoylglycerol + 0.00132 Monoglucosyl-1,2 diisotetradecanoylglycerol + 0.02224 Monoglucosyl-1,2 diisopentadecanoylglycerol + 0.03768 Monoglucosyl-1,2 dianteisopentadecanoylglycerol + 0.005208 Monoglucosyl-1,2 diisohexadecanoylglycerol + 0.002845 Palmitoyllysylphophatidylglycerol + 0.0006934 Myristoyllysylphophatidylglycerol + 0.0009777 Stearoyllysylphophatidylglycerol + 0.0021 Isoheptadecanoyllysylphophatidylglycerol + 0.004935 Anteisoheptadecanoyllysylphophatidylglycerol + 0.0003316 Isotetradecanoyllysylphophatidylglycerol + 0.005621 Isopentadecanoyllysylphophatidylglycerol + 0.009523 Anteisopentadecanoyllysylphophatidylglycerol + 0.001324 Isohexadecanoyllysylphophatidylglycerol + 0.0005977 Palmitoylcardiolipin (B. subtilis) + 0.0001484 Myristoylcardiolipin (B. subtilis) + 0.0002022 Stearoylcardiolipin (B. subtilis) + 0.0004375 Isoheptadecanoylcardiolipin (B. subtilis) + 0.001028 Anteisoheptadecanoylcardiolipin (B. subtilis) + 0.001192 Isopentadecanoylcardiolipin (B. subtilis) + 0.002019 Anteisopentadecanoylcardiolipin (B. subtilis) + 0.0002781 Isohexadecanoylcardiolipin (B. subtilis) <=> Lipid composition of B. subtilis (rxn10201)
- 0.0115188 Phosphatidylglycerol ditetradecanoyl + 0.0466491 Phosphatidylglycerol dihexadecanoyl + 0.0158583 Phosphatidylglycerol dioctadecanoyl + 0.0176025 Triglucosyl-1,2 dipalmitoylglycerol + 0.00423439 Triglucosyl-1,2 dimyristoylglycerol + 0.00612218 Triglucosyl-1,2 distearoylglycerol + 0.0130731 Triglucosyl-1,2 diisoheptadecanoylglycerol + 0.0307221 Triglucosyl-1,2 dianteisoheptadecanoylglycerol + 0.00202523 Triglucosyl-1,2 diisotetradecanoylglycerol + 0.0345623 Triglucosyl-1,2 diisopentadecanoylglycerol + 0.0585539 Triglucosyl-1,2 dianteisopentadecanoylglycerol + 0.00819188 Triglucosyl-1,2 diisohexadecanoylglycerol + 0.0342389 Diisoheptadecanoylphosphatidylglycerol + 0.0804838 Dianteisoheptadecanoylphosphatidylglycerol + 0.00550976 Diisotetradecanoylphosphatidylglycerol + 0.0927524 Diisopentadecanoylphosphatidylglycerol + 0.157168 Dianteisopentadecanoylphosphatidylglycerol + 0.0217076 Diisohexadecanoylphosphatidylglycerol + 0.0292466 Diglucosyl-1,2 dipalmitoylglycerol + 0.00710852 Diglucosyl-1,2 dimyristoylglycerol + 0.0100837 Diglucosyl-1,2 distearoylglycerol + 0.0216267 Diglucosyl-1,2 diisoheptadecanoylglycerol + 0.0508329 Diglucosyl-1,2 dianteisoheptadecanoylglycerol + 0.00339964 Diglucosyl-1,2 diisotetradecanoylglycerol + 0.057705 Diglucosyl-1,2 diisopentadecanoylglycerol + 0.0977851 Diglucosyl-1,2 dianteisopentadecanoylglycerol + 0.0136127 Diglucosyl-1,2 diisohexadecanoylglycerol + 0.0226171 Monoglucosyl-1,2 dipalmitoylglycerol + 0.00557848 Monoglucosyl-1,2 dimyristoylglycerol + 0.00769467 Monoglucosyl-1,2 distearoylglycerol + 0.0166061 Monoglucosyl-1,2 diisoheptadecanoylglycerol + 0.0390292 Monoglucosyl-1,2 dianteisoheptadecanoylglycerol + 0.00266797 Monoglucosyl-1,2 diisotetradecanoylglycerol + 0.0449513 Monoglucosyl-1,2 diisopentadecanoylglycerol + 0.0761584 Monoglucosyl-1,2 dianteisopentadecanoylglycerol + 0.0105264 Monoglucosyl-1,2 diisohexadecanoylglycerol + 0.00575028 Palmitoyllysylphophatidylglycerol + 0.00140149 Myristoyllysylphophatidylglycerol + 0.00197612 Stearoyllysylphophatidylglycerol + 0.0042445 Isoheptadecanoyllysylphophatidylglycerol + 0.00997457 Anteisoheptadecanoyllysylphophatidylglycerol + 0.000670226 Isotetradecanoyllysylphophatidylglycerol + 0.0113611 Isopentadecanoyllysylphophatidylglycerol + 0.0192478 Anteisopentadecanoyllysylphophatidylglycerol + 0.00267606 Isohexadecanoyllysylphophatidylglycerol + 0.00120806 Palmitoylcardiolipin (B. subtilis) + 0.000299945 Myristoylcardiolipin (B. subtilis) + 0.000408685 Stearoylcardiolipin (B. subtilis) + 0.00088427 Isoheptadecanoylcardiolipin (B. subtilis) + 0.00207778 Anteisoheptadecanoylcardiolipin (B. subtilis) + 0.00240926 Isopentadecanoylcardiolipin (B. subtilis) + 0.00408078 Anteisopentadecanoylcardiolipin (B. subtilis) + 0.000562093 Isohexadecanoylcardiolipin (B. subtilis) <=> Lipid composition of B. subtilis (rxn13568)